Xenopus il11ra required for tadpole tail regeneration
GO-CAM causal activity model. Organism: Xenopus laevis.
Gene products: il11ra.L

Activities:
1. activity of il11ra.L [PMID 35115663]
   is causally upstream of or within positive regulation of skeletal muscle tissue regeneration [PMID 35115663]